Organism: Influenza A virus (A/Memphis/2/1978(H3N2))
EC: 3.2.1.18
Specific function: Catalyzes the removal of terminal sialic acid residues from viral and cellular glycoconjugates. Cleaves off the terminal sialic acids on the glycosylated HA during virus budding to facilitate virus release. Additionally helps virus spread through the circulation by further removing sialic acids from the cell surface. These cleavages prevent self-aggregation and ensure the efficient spread of the progeny virus from cell to cell. Otherwise, infection would be limited to one round of replication. Described as a receptor-destroying enzyme because it cleaves a terminal sialic acid from the cellular receptors. May facilitate viral invasion of the upper airways by cleaving the sialic acid moieties on the mucin of the airway epithelial cells. Likely to plays a role in the budding process through its association with lipid rafts during intracellular transport. May additionally display a raft-association independent effect on budding. Plays a role in the determination of host range restriction on replication and virulence. Sialidase activity in late endosome/lysosome traffic seems to enhance virus replication.
Domains: Neur (PF00064)

Gene Ontology
Biological process: carbohydrate metabolic process; viral budding from plasma membrane
Cellular component: integral to membrane; host cell plasma membrane; virion membrane
Molecular function: metal ion binding; exo-alpha-(2->3)-sialidase activity; exo-alpha-(2->6)-sialidase activity; exo-alpha-(2->8)-sialidase activity

References
PMID 16192481, PMID 15567494, PMID 15744059

Protein: Neuraminidase (gene NA, UniProt Q2VNF0, HMDBP14363)